SEPT4: innate immunity interactions
Curated in InnateDB. Organism: Homo sapiens.

- SEPT4 physically interacts with XIAP (physical interaction). gst pull down, PMID 15029247; anti tag coimmunoprecipitation, fibroblast, kidney, PMID 15029247; pull down, PMID 21185211; enzymatic study, PMID 22185822; pull down, PMID 15029247